# ADP-ribosylation factor-like protein 9
KEGG ortholog K07957
Symbol: ARL9

Functional classification:
* KEGG Orthology (KO) > Brite Hierarchies > Protein families: signaling and cellular processes > GTP-binding proteins
* GTP-binding proteins > Small (monomeric) G-proteins > Arf/Sar Family > Others

Genes in model organisms:
* Homo sapiens (human): ARL9
* Mus musculus (house mouse): Arl9
* Danio rerio (zebrafish): arl9

References:
* Louro R et al. RASL11A, member of a novel small monomeric GTPase gene family, is down-regulated in prostate tumors. Biochem Biophys Res Commun 316:618-27 (2004) doi:10.1016/j.bbrc.2004.02.091
